Automatic matches of the figure's words to Homo sapiens gene names (unchecked): JAK2, IFNG, JAK1, IFNGR1, PTPN21, PML, SP100, PTAFR, MT2A, IRF4, IRF8, IRF9, IRF5, IRF7, IRF2, IRF1, IRF6, IRF3, IFI30

Caption: Reactome mapping of differentially-expressed genes. Abundance of differentially-expressed IFNγ pathway transcripts in Pirital arenavirus-infected hamster livers relative to uninfected group were estimated by RSEM and statistically analyzed with DESeq. The symbols for the elevated genes were imported into the Reactome plugin of Cytoscape for pathway analysis. Genes in purple boxes were elevated in infected animals (author’s unpublished data) and suggests this pathway is important in the host response to the virus.
Paper: Immunology of Bats and Their Viruses: Challenges and Opportunities. Tony Schountz. Viruses. 2014 Dec;6(12):4880-4901. PMC4276934, F2
Pathway figure: Reactome mapping of differentially-expressed genes
